# TTT-3002
Type: synthetic organic

Targets:
- fms related receptor tyrosine kinase 3 [FLT3] (inhibitor, inhibition; pIC50 9.1; human; PMID 24408321)
- leucine rich repeat kinase 2 [LRRK2] (inhibitor, inhibition; pIC50 9.1; human; PMID 23065705)